[N-acetylglucosamine-N-acetylmuramoyl-L-alanyl-D-glutamyl-L-lysyl-D-alanyl-D-alanine]2 diphospho-decaprenyl (cpd23317) in ModelSEED biochemistry

formula C130H206N16O49P2, charge -6, mass 2842.0; SMILES CC(=O)N[C@H]1[C@H](O[C@H]2[C@H](O[C@H](C)C(=O)N[C@@H](C)C(=O)N[C@H](CCC(=O)N[C@@H](CCC[C@@H]([NH3+])C(=O)[O-])C(=O)N[C@H](C)C(=O)N[C@H](C)C(=O)[O-])C(=O)[O-])[C@@H](NC(C)=O)[C@@H](OP(=O)([O-])OP(=O)([O-])OC/C=C(/C)CC/C=C(/C)CC/C=C(/C)CC/C=C(/C)CC/C=C(/C)CC/C=C(/C)CC/C=C(/C)CC/C=C(\C)CC/C=C(\C)CCC=C(C)C)O[C@@H]2CO)O[C@H](CO)[C@@H](O[C@@H]2O[C@H](CO)[C@@H](O[C@@H]3O[C@H](CO)[C@@H](O)[C@H](O)[C@H]3NC(C)=O)[C@H](O[C@H](C)C(=O)N[C@@H](C)C(=O)N[C@H](CCC(=O)N[C@@H](CCC[C@@H]([NH3+])C(=O)[O-])C(=O)N[C@H](C)C(=O)N[C@H](C)C(=O)[O-])C(=O)[O-])[C@H]2NC(C)=O)[C@@H]1O; InChIKey XZWVBMCLWBSYKN-HHBFEEODSA-H

Synonyms: Dec-PP-{[beta-D-GlcNAc-(1->4)]-MurNAc-L-Ala-gamma-D-Glu-meso-DAP-D-Ala-D-Ala}2; a nascent peptidoglycan dimer (mycobacteria); a peptidoglycan dimer (mycobacteria)

MetaCyc CPD-12260

Formed in:
- 2 GlcNAc-(1->4)-MurNAc-pentapeptide-diphospho-decaprenol <=> H+ + (2Z,6Z,10Z,14Z,18Z,22Z,26Z,30Z,34E)-Decaprenyl diphosphate + [N-acetylglucosamine-N-acetylmuramoyl-L-alanyl-D-glutamyl-L-lysyl-D-alanyl-D-alanine]2 diphospho-decaprenyl (rxn21617, EC 2.4.1.129)
Consumed in:
- 4 H2O + 2 [N-acetylglucosamine-N-acetylmuramoyl-L-alanyl-D-glutamyl-L-lysyl-D-alanyl-D-alanine]2 diphospho-decaprenyl <=> 4 D-Alanine + (2Z,6Z,10Z,14Z,18Z,22Z,26Z,30Z,34E)-Decaprenyl diphosphate + a peptidoglycan with L,D cross-links  (mycobacteria) (rxn21326)
- 4 H2O + 2 [N-acetylglucosamine-N-acetylmuramoyl-L-alanyl-D-glutamyl-L-lysyl-D-alanyl-D-alanine]2 diphospho-decaprenyl <=> 4 D-Alanine + (2Z,6Z,10Z,14Z,18Z,22Z,26Z,30Z,34E)-Decaprenyl diphosphate + a peptidoglycan with D,D cross-links  (mycobacteria) (rxn21327)